MNXR120433: methyl-branched lipid omega-hydroxylase

Reaction: omega-hydroxy-3,7,11,15-tetramethyl-hexadecanoate (MNXM147246) + 2 an oxidized ferredoxin [iron-sulfur] cluster (MNXM178) + H2O (WATER) = 2 a reduced ferredoxin [iron-sulfur] cluster (MNXM169) + 2 H(+) (MNXM1) + 3,7,11,15-tetramethylhexadecanoate (MNXM731141) + O2 (MNXM735438)
Mass and charge balanced.
Compounds:
- omega-hydroxy-3,7,11,15-tetramethyl-hexadecanoate (MNXM147246; chebi:83916), C20H39O3, charge -1, SMILES CC(CO)CCCC(C)CCCC(C)CCCC(C)CC(=O)[O-]
- an oxidized ferredoxin [iron-sulfur] cluster (MNXM178; metacycM:Oxidized-ferredoxins), Fe2S2*8, charge 2, SMILES [*][*][Fe+3]1([*][*])[S-2][Fe+3]([*][*])([*][*])[S-2]1
- H2O (WATER; mnx:WATER), H2O, charge 0, SMILES [H]O[H]
- a reduced ferredoxin [iron-sulfur] cluster (MNXM169; metacycM:Reduced-ferredoxins), Fe2S2*8, charge 1, SMILES [*][*][Fe+2]1([*][*])[S-2][Fe+3]([*][*])([*][*])[S-2]1
- H(+) (MNXM1; mnx:PROTON), H, charge 1, SMILES [H+]
- 3,7,11,15-tetramethylhexadecanoate (MNXM731141; chebi:37257), C20H39O2, charge -1, SMILES CC(C)CCCC(C)CCCC(C)CCCC(C)CC(=O)[O-]
- O2 (MNXM735438; chebi:15379), O2, charge 0, SMILES O=O
EC numbers: 1.14.15.14 (methyl-branched lipid omega-hydroxylase)

The same reaction in each source database:
- MetaCyc RXN-16847: phytanate + 2 a reduced ferredoxin [iron-sulfur] cluster + dioxygen + 2 H+ = 16-hydroxyphytanate + H2O + 2 an oxidized ferredoxin [iron-sulfur] cluster
